An enzyme

This enzyme is Transferred to 5.6.1.1.
EC 3.6.4.3
Class: Hydrolases > Acting on acid anhydrides > Acting on acid anhydrides to facilitate cellular and subcellular movement

[Comment]
Transferred entry: microtubule-severing ATPase. Now EC 5.6.1.1, microtubule-severing ATPase

[History]
EC 3.6.4.3 created 2000 as 3.6.4.3, deleted 2018
